Pathway: peptidoglycan biosynthesis
Organism: Cereibacter sphaeroides (strain KD131 / KCTC 12085) (Rhodobacter sphaeroides)

Class: Cell wall biogenesis

Member: Phospho-N-acetylmuramoyl-pentapeptide-transferase, gene mraY (RSKD131_0411), UniProt B9KNJ3, EC 2.7.8.13
  UDP-N-acetyl-alpha-D-muramoyl-L-alanyl-gamma-D-glutamyl-meso-2,6-diaminopimeloyl-D-alanyl-D-alanine + di-trans,octa-cis-undecaprenyl phosphate = di-trans,octa-cis-undecaprenyl diphospho-N-acetyl-alpha-D-muramoyl-L-alanyl-D-glutamyl-meso-2,6-diaminopimeloyl-D-alanyl-D-alanine + UMP [RHEA:28386]
  Cofactors: Mg(2+)
  Location: Cell inner membrane; Multi-pass membrane protein
  Evidence for the pathway: by sequence model
Member: UDP-N-acetylglucosamine 1-carboxyvinyltransferase, gene murA (RSKD131_1988), UniProt B9KL51, EC 2.5.1.7
  phosphoenolpyruvate + UDP-N-acetyl-alpha-D-glucosamine = UDP-N-acetyl-3-O-(1-carboxyvinyl)-alpha-D-glucosamine + phosphate [RHEA:18681]
  Location: Cytoplasm
  Evidence for the pathway: by sequence model
Member: UDP-N-acetylenolpyruvoylglucosamine reductase, gene murB (RSKD131_0420), UniProt B9KNK2, EC 1.3.1.98
  UDP-N-acetyl-alpha-D-muramate + NADP(+) = UDP-N-acetyl-3-O-(1-carboxyvinyl)-alpha-D-glucosamine + NADPH + H(+) [RHEA:12248]
  Cofactors: FAD
  Location: Cytoplasm
  Function: Cell wall formation.
  Evidence for the pathway: by sequence model
Member: UDP-N-acetylmuramate--L-alanine ligase, gene murC (RSKD131_0418), UniProt B9KNK0, EC 6.3.2.8
  UDP-N-acetyl-alpha-D-muramate + L-alanine + ATP = UDP-N-acetyl-alpha-D-muramoyl-L-alanine + ADP + phosphate + H(+) [RHEA:23372]
  Location: Cytoplasm
  Function: Cell wall formation.
  Evidence for the pathway: by sequence model
Member: UDP-N-acetylmuramoylalanine--D-glutamate ligase, gene murD (RSKD131_0413), UniProt B9KNJ5, EC 6.3.2.9
  UDP-N-acetyl-alpha-D-muramoyl-L-alanine + D-glutamate + ATP = UDP-N-acetyl-alpha-D-muramoyl-L-alanyl-D-glutamate + ADP + phosphate + H(+) [RHEA:16429]
  Location: Cytoplasm
  Evidence for the pathway: by sequence model
